Increased, Differentiation to Testis leads to Increased, Male Biased Sex Ratio
Key event relationship 2146, AOP-Wiki
Upstream event: Increased, Differentiation to Testis
Downstream event: Increased, Male Biased Sex Ratio

Taxa (evidence): Odontesthes bonariensis (low), Oreochromis niloticus, zebrafish (high), fathead minnow (low)
Life stages: Juvenile (moderate), Development (moderate)
Sex: Male (moderate)

Part of:
- Aromatase inhibition leads to male-biased sex ratio via impacts on gonad differentiation (AOP 346)
- Androgen receptor agonism leading to male-biased sex ratio (AOP 376)

Description:
Prior to gonadal sex determination in vertebrates, the developing organism has a primordial bipotential gonad that can be fated to either sex depending on the genetic makeup of the embryo (genetic sex determination; GSD) or environmental conditions (environmental sex determination; ESD) or a combination of both factors.
Regardless of whether gonadal development is controlled via GSD or ESD (or both), the operational definition of male versus female in terms of function usually is defined by the presence, respectively, of testes versus ovaries. For species exhibiting sex-specific secondary sexual characteristics preferential differentiation to testis can be accompanied by easily discerned external phenotypic changes as well. If there is increased differentiation to testis in individuals of a population of organisms this will by default produce a male biased sex ratio as defined by what would be considered normal for that species.

Weight of evidence:
See below.

Biological plausibility:
It is highly plausible that as a gonadal phenotype increases toward testis formation, male-biased sex ratios in a defined cohort of organisms will occur. If this condition persists for repeated or prolonged periods of times within the habitat of given species, this will result in a male-biased sex ratio.

Empirical evidence:
There are a variety of examples in multiple fish species where histological evidence of increased gonad differentiation/development to testis results in male-biased sex ratios. These studies in many instances employed chemical inhibitors of aromatase, a key enzyme involved in estrogen synthesis (Simpson et al. 1994), to intentionally alter gonad development.
Zebrafish (Danio rerio) exposed to dietary fadrozole (500 ug/g) from 35-71 days posthatch (dph) were 100% masculinized, consistent with histological documentation of gonad tissue containing prominent numbers of testicular cells (Fenske et al. 2004).
Histological evidence in zebrafish of gonadal transition from ovary-type tissue (early default state in this species) to testis at 29-31 dph was observed in fish exposed via the diet to fadrozole from 15-45 dph. By the end of the experiment, exposure to 10, 100 or 1000 ug fadrozole/g diet resulted in male-biased sex ratios of 62.5, 100 and 100%, respectively (Uchida et al. 2004).
Luzio et al. (2015; 2016a; 2016b) conducted a series of studies in which zebrafish were exposed to fadrozole for varying periods of time starting at 2 hours post-hatch up to 90 dph. In all studies fadrozole caused enhanced histological evidence of testis development, with a greater than 90% occurrence of males by test conclusion, a condition that persisted up to 150 dph.
Nile tilapia (Oreochromis niloticus) exposed to dietary exemestane (500, 1000, 2000 ug/g) from 9-35 dph exhibited histological evidence of complete differentiation to testis in 100% of the animals classified as males in the 1000 and 2000 ug/g treatments (Ruksana et al. 2010).
Histological evidence of testis development in yellow catfish (Pelteobagrus fulvidraco) exposed to letrozole for 45 dph was associated with male-biased sex ratios (Shen et al. 2013).
Gonadal development in zebrafish exposed to fadrozole (10, 32, 100 ug/L water) from 0-63 dph exhibited accelerated differentiation to testis, resulting in male-biased sex ratios at all test concentrations (Muth-Kohne et al. 2016).

Uncertainties and inconsistencies:
A major uncertainty for this KER involves what would be defined as "normal" for degree of testis differentiation and by extension sex ratio. There needs to be knowledge as to baseline expectations for testis differentiation for a given species in a given habitiat (or lab setting) to ascertain whether increases are occurring. Baseline information of this type is available or can be inferred for some species but certainly not for all that might be considered.
A second significant uncertainty involves situations where the gonad cannot be clearly defined as either testis or ovary. This can occur in some fish and amphibian species, where the gonad has cell types indicative of both testes and ovaries (Abdul-moneim et al. 2015). In these instances classification of individuals as male versus female may not be possible, requiring a third category related to an intersex condition. There are seemingly multiple underlying causes of intersex, one of which appears to be exposure to estrogenic chemicals during gonad differentiation (Jobling et al. 1998; Norris et al. 2018; Grim et al. 2020).
A third uncertainty involves whether all individuals defined as males based on gonad phenotype will have the same degree of function in terms of producing viable gametes. It is possible, for example, that genotypic females which develop a male phenotype due to an environmental factor such as exposure to an endocrine-active chemical may not be functionally equivalent to a genetic male relative to sperm production/viability. This could be an important consideration relative to the types of predictions attempted based on a male-biased sex ratio in a population.

Known modulating factors:
Not applicable.

Quantitative understanding:
Because the degree of testis occurrence in a given population dictates the relative number of organisms defined as males, there is a direct quantitative relationship between the two KEs.

Response-response relationship:
Not applicable.

Time scale:
Timescales will vary based on species-specific developmental rates, but since one KE often will define the second (i.e., an animal is defined as a male based on the presence of testis) timescale may not be a relevant consideration.

Feedback loops:
Not applicable.

Taxonomic applicability:
This KER is applicable to any species in which males are defined by the occurrence of testis and/or associated male secondary sexual characteristics.

References:
Abul-moneim, A, DP Coulter, CT Mahapatra and MS Sepulveda. 2015. Intersex in fishes and amphibians: Population implications, prevalance, mechanisms and molecular biomarkers. J Appl Toxicol 35:1228-1240.
Fenske, M. & Segner, H. (2004). Aromatase modulation alters gonadal differentiation in developing zebrafish (Danio rerio). Aquatic toxicology (Amsterdam, Netherlands). 67. 105-26. DOI 10.1016/j.aquatox.2003.10.008.
Grim, KC, EE Henderson, MJ Wolfe and JC Wolfe. 2020. Histopathological prevalance and severity of testicualr oocytes in smallmouth bass from two archival collections. J Aquat Anim Health 32:32-43.
Jobling, M Nolan, CR Tyler, G. Brighty and JP Sumpter. 1998. Widespread sexual disruption in wild fish. Environ Sci Technol 32:2498-2506.
Luzio, A.,Monteiro, S., Garcia Santos, S., Rocha, E., Fontainhas-Fernandes, A.,& Coimbra, A. (2015). Zebrafish sex differentiation and gonad development after exposure to 17α-ethinylestradiol, fadrozole and their binary mixture: A stereological study. Aquatic Toxicology. 166. 83-95. DOI 10.1016/j.aquatox.2015.07.015.
Luzio, A., Matos, M., Santos, D., Fontaínhas-Fernandes, A. A., Monteiro, S. M., & Coimbra, A. M. (2016a). Disruption of apoptosis pathways involved in zebrafish gonad differentiation by 17α-ethinylestradiol and fadrozole exposures. Aquatic toxicology (Amsterdam, Netherlands), 177, 269–284. https://doi.org/10.1016/j.aquatox.2016.05.029.
Luzio, A., Monteiro, S. M., Rocha, E., Fontaínhas-Fernandes, A. A., & Coimbra, A. M. (2016b). Development and recovery of histopathological alterations in the gonads of zebrafish (Danio rerio) after single and combined exposure to endocrine disruptors (17α-ethinylestradiol and fadrozole). Aquatic toxicology (Amsterdam, Netherlands), 175, 90–105. https://doi.org/10.1016/j.aquatox.2016.03.014.
Muth-Köhne, E., Westphal-Settele, K., Brückner, J., Konradi, S., Schiller, V., Schäfers, C., Teigeler, M., & Fenske, M. (2016). Linking the response of endocrine regulated genes to adverse effects on sex differentiation improves comprehension of aromatase inhibition in a Fish Sexual Development Test. Aquatic toxicology (Amsterdam, Netherlands), 176, 116–127. https://doi.org/10.1016/j.aquatox.2016.04.018
Norris, DO, AL Bolden and AM Vajda. 2018. The occurrence of intersex fishes in Boulder Creek, Colorado is a recent phenomenon. Gen. Comp. Endocrinol. 265:56-60.
Ruksana, S., Pandit, N. P., & Nakamura, M. (2010). Efficacy of exemestane, a new generation of aromatase inhibitor, on sex differentiation in a gonochoristic fish. Comparative biochemistry and physiology. Toxicology & pharmacology : CBP, 152(1), 69–74. https://doi.org/10.1016/j.cbpc.2010.02.014
Shen ZG, Fan QX, Yang W, Zhang YL, Hu PP, Xie CX. Effects of non-steroidal aromatase inhibitor letrozole on sex inversion and spermatogenesis in yellow catfish Pelteobagrus fulvidraco. Biol Bull. 2013 Sep;225(1):18-23. doi: 10.1086/BBLv225n1p18. PMID: 24088793.
Simpson, E. R., Mahendroo, M. S., Means, G. D., Kilgore, M. W., Hinshelwood, M. M., Graham-Lorence, S., Amarneh, B., Ito, Y., Fisher, C. R., and Michael, M. D. (1994). Aromatase cytochrome P450, the enzyme responsible for estrogen biosynthesis. Endocrine reviews, 15(3), 342–355. https://doi.org/10.1210/edrv-15-3-342.
Uchida, D., Yamashita, M., Kitano, T., & Iguchi, T. (2004). An aromatase inhibitor or high water temperature induce oocyte apoptosis and depletion of P450 aromatase activity in the gonads of genetic female zebrafish during sex-reversal. Comparative biochemistry and physiology. Part A, Molecular & integrative physiology, 137(1), 11–20. https://doi.org/10.1016/s1095-6433(03)00178-8